A pathway in Bombyx mori.

How the pathway is wired:
- Glucose leads to Glucose (stimulated by SLC2A1)
- Glucose is converted to Glucose-6P (catalysed by (GCK, HK))
- Glucose-6P is converted to Glucose (catalysed by G6PC)
- Glucose-6P <-> [Pentose phosphate pathway]
- Glucose-6P is converted to Glucose-6P (open) (catalysed by PGI)
- Glucose-6P leads to [Glycogen metabolism]
- Glucose-6P is converted to Fructose 6P
- Glucose-6P (open) is converted to Fructose 6P (open) (catalysed by PGI)
- Fructose 6P (open) is converted to Fructose 6P (catalysed by PGI)
- Fructose 6P is converted to Glucose-6P (catalysed by GPI)
- Fructose 6P is converted to Fructose-1,6BP (catalysed by (PFKM, PFKP, PFK))
- Fructose-1,6BP is converted to Fructose 6P (catalysed by FBP)
- Fructose-1,6BP is converted to Glyceraldehyde 3P + Dihydroxyacetone-P (catalysed by ALDO)
- Glyceraldehyde 3P is converted to Fructose-1,6BP (catalysed by ALDO)
- Glyceraldehyde 3P is converted to Dihydroxyacetone-P
- Glyceraldehyde 3P is converted to 1,3BP-Glycerate (catalysed by GAPDH)
- Dihydroxyacetone-P is converted to Glyceraldehyde 3P (catalysed by TPI1)
- Dihydroxyacetone-P leads to [Triglyceride synthesis]
- 1,3BP-Glycerate is converted to Glyceraldehyde 3P (catalysed by GAPDH)
- 1,3BP-Glycerate is converted to 3P-Glycerate (catalysed by PGK)
- 3P-Glycerate is converted to 1,3BP-Glycerate (catalysed by PGK)
- 3P-Glycerate is converted to 2P-Glycerate (catalysed by PGAM1:PGAM complex)
- 2P-Glycerate is converted to 3P-Glycerate (catalysed by PGAM1:PGAM complex)
- 2P-Glycerate is converted to P-enolpyruvate (catalysed by 3xENO1:ENO complex)
- P-enolpyruvate is converted to 2P-Glycerate (catalysed by 3xENO1:ENO complex)
- P-enolpyruvate is converted to Pyruvate (catalysed by (PKM, PKLR))
- Pyruvate leads to Pyruvate (catalysed by 6xMPC1:2xMPC2 complex)
- Pyruvate is converted to Lactate (catalysed by 5xLDHB:LDH complex)
- Pyruvate leads to Oxaloacetate (catalysed by PC)
- Pyruvate is converted to Acetyl-CoA (catalysed by 4xDLAT:4xPDHA1:DLD complex)
- Oxaloacetate is converted to Aspartate (catalysed by GOT2)
- Oxaloacetate is converted to Malate (catalysed by MDH2)
- Aspartate is converted to Oxaloacetate (catalysed by GOT2)
- Malate is converted to Oxaloacetate (catalysed by MDH2)
- Acetyl-CoA leads to [TCA cycle]
- [TCA cycle] leads to Malate (dashed line)
- Lactate is converted to Pyruvate (catalysed by 5xLDHB:LDH complex)
- Gluconeogenesis is converted to Gluconeogenesis
- Aspartate <-> Aspartate
- Aspartate is converted to Oxaloacetate (catalysed by GOT1)
- Oxaloacetate is converted to Aspartate (catalysed by GOT1)
- Oxaloacetate is converted to P-enolpyruvate (catalysed by PCK1)
- Oxaloacetate is converted to Malate (catalysed by MDH1)
- Malate is converted to Oxaloacetate (catalysed by MDH1)
- Malate <-> Malate

Compounds: Glucose (HMDB0000122), Oxaloacetate (HMDB0000223), Glyceraldehyde 3P (HMDB0001112), Pyruvate (HMDB0000243), 1,3BP-Glycerate (HMDB0001270), Lactate (HMDB0000190), P-enolpyruvate (HMDB0000263), Fructose 6P (CHEBI:61527), Fructose-1,6BP (HMDB0001058), Malate (HMDB0000744), Acetyl-CoA (HMDB0001206), Aspartate (HMDB0000191), 3P-Glycerate (HMDB0000807), 2P-Glycerate (HMDB0000362), Glucose-6P (CHEBI:75052), Dihydroxyacetone-P (HMDB0001473), Glucose-6P (open) (CHEBI:57584), Fructose 6P (open) (CHEBI:57579)

This is the pathway: Glycolysis and gluconeogenesis
Bombyx mori pathway, WikiPathways WP5626
Classified as: glycolysis pathway; citric acid cycle pathway; glycolysis/gluconeogenesis pathway; gluconeogenesis pathway

Glycolysis is the metabolic pathway that converts glucose C6H12O6, into pyruvate, CH3COCOO- and H+. The free energy released in this process is used to form the ATP and NADH.
Gluconeogenesis is a metabolic pathway that results in the generation of glucose from non-carbohydrate carbon substrates such as pyruvate, lactate, glycerol, glucogenic amino acids, and fatty acids.
Description adapted from Wikipedia.

The original pathway (https://www.wikipathways.org/pathways/WP534) was lifted into Bombyx mori.

Linked pathways: Pentose phosphate pathway; Glycogen metabolism; Triglyceride synthesis; TCA cycle
Diagram labels: Cytosol; Mitochondrion
Notes on components:
- G6PC: Not present in brain and muscle, so those organs can not produce their own glucose in the gluconeogenesis pathway
- GCK: Gck is mainly active in liver
- Glucose-6P: Glucose-6-Phosphate (2-)
- Glucose-6P (open): D-Glucose-6-Phosphate (2-) open form
- PGI: phosphoglucose isomerase (PGI)
- Fructose 6P (open): fructose-6-phosphate (2-) open form
- GPI: glucose-6-phosphate isomerase
References:
- Bricker DK et al. (2012) A mitochondrial pyruvate carrier required for pyruvate uptake in yeast, Drosophila, and humans. Science. PMID 22628558